Organism: Lactobacillus acidophilus (strain ATCC 700396 / NCK56 / N2 / NCFM)

Sub-pathway: N-acetyl-alpha-D-glucosamine 1-phosphate from alpha-D-glucosamine 6-phosphate (route II)
Step 2 of 2: Bifunctional protein GlmU, gene glmU (LBA0219), UniProt Q5FMG0, EC 2.7.7.23, 2.3.1.157
  alpha-D-glucosamine 1-phosphate + acetyl-CoA = N-acetyl-alpha-D-glucosamine 1-phosphate + CoA + H(+) [RHEA:13725]
  N-acetyl-alpha-D-glucosamine 1-phosphate + UTP + H(+) = UDP-N-acetyl-alpha-D-glucosamine + diphosphate [RHEA:13509]
  Cofactors: Mg(2+)
  Location: Cytoplasm
  Evidence for the pathway: by sequence model

Sub-pathway: UDP-N-acetyl-alpha-D-glucosamine from N-acetyl-alpha-D-glucosamine 1-phosphate
Step 1 of 1: Bifunctional protein GlmU, gene glmU (LBA0219), UniProt Q5FMG0, EC 2.7.7.23, 2.3.1.157
  alpha-D-glucosamine 1-phosphate + acetyl-CoA = N-acetyl-alpha-D-glucosamine 1-phosphate + CoA + H(+) [RHEA:13725]
  N-acetyl-alpha-D-glucosamine 1-phosphate + UTP + H(+) = UDP-N-acetyl-alpha-D-glucosamine + diphosphate [RHEA:13509]
  Cofactors: Mg(2+)
  Location: Cytoplasm
  Function: Catalyzes the last two sequential reactions in the de novo biosynthetic pathway for UDP-N-acetylglucosamine (UDP-GlcNAc). The C-terminal domain catalyzes the transfer of acetyl group from acetyl coenzyme A to glucosamine-1-phosphate (GlcN-1-P) to produce N-acetylglucosamine-1-phosphate (GlcNAc-1-P), which is converted into UDP-GlcNAc by the transfer of uridine 5-monophosphate (from uridine 5-triphosphate), a reaction catalyzed by the N-terminal domain.
  Evidence for the pathway: by sequence model

Pathway: UDP-N-acetyl-alpha-D-glucosamine biosynthesis (nucleotide-sugar biosynthesis) in Lactobacillus acidophilus (strain ATCC 700396 / NCK56 / N2 / NCFM).
